# RNF180 (ring finger protein 180)

Organism: Homo sapiens
Source: UbiBrowser, known E3 ligase substrates

E3 family: RING

Substrates (4):
- PLK2 (polo like kinase 2): Ring finger protein 180 (RNF180), an E3 ubiquitin ligase, interacted with PLK2 and induced the ubiquitination of PLK2; PMID 33482186
- CCN4 (cellular communication network factor 4): Our findings revealed a crucial role of RNF180 in suppressing tumor growth by ubiquitinating WISP1 in CRC.; PMID 33553163
- ZIC2 (Zic family zinc finger 2): Ubiquitinated by RNF180, leading to its degradation
- RHOC (ras homolog family member C): We subsequently demonstrated that RNF180 could directly combine with RhoC and promote the ubiquitination and degradation of RhoC protein in GC cells; PMID 33082325
